CMP-3-deoxy-D-manno-octulosonate biosynthesis in Pseudomonas fluorescens (strain ATCC BAA-477 / NRRL B-23932 / Pf-5)

Class: Nucleotide-sugar biosynthesis

Sub-pathway: CMP-3-deoxy-D-manno-octulosonate from 3-deoxy-D-manno-octulosonate and CTP
Step 1 of 1: 3-deoxy-manno-octulosonate cytidylyltransferase, gene kdsB (PFL_1780), UniProt Q4KFT3, EC 2.7.7.38
  3-deoxy-alpha-D-manno-oct-2-ulosonate + CTP = CMP-3-deoxy-beta-D-manno-octulosonate + diphosphate [RHEA:23448]
  Location: Cytoplasm
  Evidence for the pathway: by sequence model
